Automatic matches of the figure's words to Homo sapiens gene names (unchecked): MTOR, CCND1, SOX9, GSK3B, IVD

Caption: Activation of this pathway increases ECM content via downregulating MMP-3 and MMP-13 expression and upregulating Sox9 expression, inhibits apoptosis by activating mTOR and attenuating caspase-3 activity, and promotes cell proliferation by upregulating cyclin D1 expression. This pathway can also suppress autophagy by activating mTOR, alleviate oxidative injury via activating the Nrf2/HO-1 signaling and decreasing ROS levels, and enhance adaptation of hypoxic microenvironment by upregulating HIF-1α expression and inactivating GSK3β. All of these effects result in alleviation of disc degeneration.
Paper: The PI3K/Akt pathway: a critical player in intervertebral disc degeneration. Zhi-Hua Ouyang, et al. Oncotarget. 2017 Aug 22;8(34):57870-57881. PMC5593690, F2
Pathway figure: The PI3K/Akt pathway: a critical player in intervertebral disc degeneration
